Reaction: (7S,17S)-17-hydroxy-7-hydroperoxydocosahexaenoate = (17S)-hydroxy-(4Z,7Z,10Z,13Z,15E,19Z)-docosahexaenoate + O2
Mass and charge balanced.

The same reaction in each source database:
- MetaCyc: 17(S)-HDoHE + dioxygen => (7S,17S)-17-hydroxy-7-hydroperoxydocosahexaenoate
- ModelSEED: O2 + (4Z,7Z,10Z,13Z,15E,17S,19Z)-17-hydroxydocosa-4,7,10,13,15,19-hexaenoate = (4Z,7S,8E,10Z,13E,15Z,17S,19Z)7-hydroperoxy-17-hydroxydocosa-4,8,10,13,15,19-hexaenoate

Names: arachidonate 5-lipoxygenase
EC numbers: 1.13.11.34 (arachidonate 5-lipoxygenase)
Source identifiers: MetaCyc RXN66-511, ModelSEED rxn42213
MetaNetX MNXR123777
